MNXR123173: reaction in the MetaNetX namespace

Reaction: a peptidoglycan internal segment with (L-alanyl-gamma-D-glutamyl-meso-2,6-diaminopimeloyl-D-alanine) tetrapeptide + a mature peptidoglycan (with L-alanyl-gamma-D-glutamyl-meso-2,6-diaminopimeloyl-D-alanine tetrapeptide) = a mature peptidoglycan with D,D cross-links (meso-diaminopimelate containing) + H2O
Not balanced or not checked.
Compounds:
- a peptidoglycan internal segment with (L-alanyl-gamma-D-glutamyl-meso-2,6-diaminopimeloyl-D-alanine) tetrapeptide (MNXM147999; metacycM:CPD-17931), C37H57N7O21*2, charge -2, SMILES [*]O[C@@H]1O[C@H](CO)[C@@H](O[C@@H]2O[C@H](CO)[C@@H](O[*])[C@H](O)[C@H]2NC(C)=O)[C@H](O[C@H](C)C(=O)N[C@@H](C)C(=O)N[C@H](CCC(=O)N[C@@H](CCC[C@@H]([NH3+])C(=O)[O-])C(=O)N[C@H](C)C(=O)[O-])C(=O)[O-])[C@H]1NC(C)=O
- a mature peptidoglycan (with L-alanyl-gamma-D-glutamyl-meso-2,6-diaminopimeloyl-D-alanine tetrapeptide) (MNXM148802; metacycM:CPD-17986), C37H56N7O20*, charge -2, SMILES [*]O[C@H]1[C@H](O)[C@@H](NC(C)=O)[C@H](O[C@@H]2C3COC(O3)[C@H](NC(C)=O)[C@H]2O[C@H](C)C(=O)N[C@@H](C)C(=O)N[C@H](CCC(=O)N[C@@H](CCC[C@@H]([NH3+])C(=O)[O-])C(=O)N[C@H](C)C(=O)[O-])C(=O)[O-])O[C@@H]1CO
- a mature peptidoglycan with D,D cross-links (meso-diaminopimelate containing) (MNXM148805; metacycM:CPD0-2579), C74H111N14O40*3, charge -4, SMILES [*]O[C@@H]1O[C@H](CO)[C@@H](O[C@@H]2O[C@H](CO)[C@@H](O[*])[C@H](O)[C@H]2NC(C)=O)[C@H](O[C@H](C)C(=O)N[C@@H](C)C(=O)N[C@H](CCC(=O)N[C@@H](CCC[C@@H]([NH3+])C(=O)[O-])C(=O)N[C@H](C)C(=O)N[C@H](CCC[C@H](NC(=O)CC[C@@H](NC(=O)[C@H](C)NC(=O)[C@@H](C)O[C@H]2[C@H](O[C@@H]3O[C@H](CO)[C@@H](O[*])[C@H](O)[C@H]3NC(C)=O)C3COC(O3)[C@@H]2NC(C)=O)C(=O)[O-])C(=O)N[C@H](C)C(=O)[O-])C(=O)[O-])C(=O)[O-])[C@H]1NC(C)=O
- H2O (WATER; mnx:WATER), H2O, charge 0, SMILES [H]O[H]
EC numbers: 3.4

The same reaction in each source database:
- MetaCyc RXN0-3461: a mature peptidoglycan with D,D cross-links (meso-diaminopimelate containing) + H2O => a peptidoglycan internal segment with (L-alanyl-gamma-D-glutamyl-meso-2,6-diaminopimeloyl-D-alanine) tetrapeptide + a mature peptidoglycan (with L-alanyl-gamma-D-glutamyl-meso-2,6-diaminopimeloyl-D-alanine tetrapeptide)
